Module M25.13: glycine betaine biosynthetic process from choline
Bacillus subtilis subsp. subtilis str. 168, Abasy Atlas

Enriched processes: glycine betaine biosynthetic process from choline (GO:0019285, q = 3.5e-05)
Method: natural decomposition of the regulatory network into locally independent modules

Genes:
- gbsA: betaine aldehyde dehydrogenase
- gbsB: alcohol dehydrogenase
- gbsR
